Pathway figure: VEGF signaling pathway in HemECs and HemSCs
Paper: Signaling pathways in the development of infantile hemangioma. Yi Ji, et al. J Hematol Oncol. 2014;7:13-13. PMC3913963, Figure 2
Possible Homo sapiens genes, matched automatically to the figure's text: MAP2K1, AKT2, SETD2, RAF1, MAPK1, PIK3R5, PIK3CA, MAP2K2, PIK3R6, MAPK12, MAPK11, MAPK3, PIK3R3, AKT1, VEGFB, VEGFA, HRAS, MAPK13, AKT3, PIK3CG, PIK3CD, PIK3CB, KDR, NRAS, KRAS, MAPK14, PIK3R4

Caption: The VEGF signaling pathway in HemECs and HemSCs. Upon ligand binding, VEGF receptors dimerize, leading to the phosphorylation of different tyrosine residues. Phosphorylation in turn elicits differential downstream signaling events.
